References for The Synthetic Sulfonamide NH Compound Ion Transporter (SSNH-IT) Family (TC 2.B.85)
============================================================

Davis, J.T., P.A. Gale, and R. Quesada. (2020). Advances in anion transport and supramolecular medicinal chemistry. Chem Soc Rev. [Epub: Ahead of Print]
Roy, A., O. Biswas, and P. Talukdar. (2017). Bis(sulfonamide) transmembrane carriers allow pH-gated inversion of ion selectivity. Chem Commun (Camb) 53: 3122-3125.
Shinde, S.V. and P. Talukdar. (2019). Transmembrane H/Cl cotransport activity of bis(amido)imidazole receptors. Org Biomol Chem 17: 4483-4490.
Shinde, S.V., and P. Talukdar,. (2018). An anion receptor that facilitates transmembrane proton-anion symport by deprotonating its sulfonamide N-H proton. Chem Commun (Camb) 54: 10351-10354.